Complex: Thrombospondin 4 complex
Organism: Rattus norvegicus
Complex Portal accession: CPX-4106
Also called: TSP4 pentamer; TSP-4 pentamer
Assembly: Homopentamer

Secreted glycoprotein that functions during the tissue remodeling that is associated with development, wound healing, synaptogenesis, angiogenesis, and cancer. Through its interactions with proteins and proteoglycans, such as glycosaminoglycans, low density lipoprotein receptor-related protein-1, various integrins, calreticulin, and fibrinogen, TSP-4 functions at the interface of the cell membrane and the extracellular matrix to regulate matrix structure and cellular behaviour.

Gene Ontology: collagen binding (GO:0005518); integrin binding (GO:0005178); endothelial cell-cell adhesion (GO:0071603); thrombospondin complex (GO:1990341); calcium ion binding (GO:0005509)

Components:
- Thbs4 (Thrombospondin-4, UniProt P49744), 5 copies

Evidence: biological system reconstruction evidence based on inference from background scientific knowledge used in manual assertion (ECO:0005547)
References: PMID 15094115